Curated chemical-gene interactions, Comparative Toxicogenomics Database
Organism: organism not stated

The compound results in decreased activity of protein:
- PTGS2 (PMID 11376495)

Compound: Meloxicam (MeSH D000077239)
